# TSC3

Organism: Saccharomyces cerevisiae S288C
Source: Gene Ontology annotations (SGD)

Activated targets (2):
- LCB2 (S000002469), serine C-palmitoyltransferase LCB2: target of enzyme activator activity, direct assay, PMID 10713067
- LCB1 (S000004911), serine C-palmitoyltransferase LCB1: target of enzyme activator activity, direct assay, PMID 10713067

Regulator gene: S000007521, Tsc3p
